Reboxetine
KEGG drug group DG00961

## Class
- Neuropsychiatric agent
- DG03085  Selective norepinephrine reuptake inhibitor (NRI)

## Members
- D08472  Reboxetine (INN)
- D02573  Reboxetine mesylate (USAN)

## Comment
- ATC code: N06AX18
